Phosphatase: DUSP8 (dual specificity phosphatase 8)
Species: Homo sapiens
Database: DEPOD

Protein substrates and sites (2):
- MAPK8 (mitogen-activated protein kinase 8): (in vitro); PMID 8910287, 10915787
- MAPK14 (mitogen-activated protein kinase 14): (in vitro); PMID 8910287, 10915787
